A drug

[Properties]
  Component: Betamethasone valerate, Gentamicin sulfate

[Efficacy]
  Antibacterial, Anti-inflammatory

This drug is Betamethasone valerate and gentamicin sulfate (JP18).
KEGG drug D04773
Also called: Rinderon-VG (TN)

[Classification]
  Therapeutic category of drugs in Japan > 2  Agents affecting individual organs > 26  Epidermides > 264  Analgesics, anti-itchings, astringents, anti-inflammatory agents > 2647  Antibiotics and adrenocorticotropic hormone mixtures
  Antimicrobials > Antibacterials > Protein biosynthesis inhibitor > Aminoglycoside
  Drugs listed in the Japanese Pharmacopoeia > Chemicals

[Comment]
  Therapeutic category: 2647
  Product: D04773<JP>

[Cross-references]
  PubChem: 17398161
